PRR7: innate immunity interactions
Curated in InnateDB. Organism: Homo sapiens.

PRR7 interacts with POLR2F (transcriptional regulation; PRR7 dna). chromatin immunoprecipitation assay, lymphocyte, Burkitt lymphoma cell line, PMID 23994473